SHMT1 (Homo sapiens): relations recorded in PathBank
These relations were computed from reaction records, so a cited paper may support only one of the underlying steps.

SHMT1 catalyses a step that follows the step catalysed by ANPEP [PMID 8505317, 8611185, 9038835, 12675513]; CASP7.
SHMT1 catalyses a step that precedes the step catalysed by BAAT [PMID 627563, 8505317, 8611185, 9038835, 11980911]; GART [PMID 627563, 2147474, 2183217, 3110140, 6795186, 8505317 and 4 more]; GLS2; GSS [PMID 447639, 627563, 3110140, 6795186, 7646467, 8505317 and 6 more]; SPTLC1 [PMID 8505317, 8611185, 9038835, 9363775]; SPTLC2 [PMID 8505317, 8611185, 9038835, 9363775]; TYMS [PMID 2243092, 2656695, 8505317, 8611185, 9038835, 14967037].